MNXR129536: omega-amidase

Reaction: glutarate + ethanol = diethyl glutarate + H2O
Not balanced or not checked.
Compounds:
- glutarate (MNXM1021; chebi:30921), C5H6O4, charge -2, SMILES O=C([O-])CCCC(=O)[O-]
- ethanol (MNXM1108092; chebi:16236), C2H6O, charge 0, SMILES CCO
- diethyl glutarate (MNXM155330; chebi:87319), C9H16O4, charge 0, SMILES CCOC(=O)CCCC(=O)OCC
- H2O (WATER; mnx:WATER), H2O, charge 0, SMILES [H]O[H]
EC numbers: 3.5.1.3 (omega-amidase)

The same reaction in each source database:
- SABIO-RK 10228: H2O + Ethyl glutarate = Ethanol + Glutarate
